Compound: Myrcene
KEGG compound C06074
Also called: beta-Myrcene

## Properties
Formula: C10H16
Exact mass: 136.1252
Mol weight: 136.23

## Reactions
Geranyl diphosphate <=> Myrcene + Diphosphate (R02009, EC 4.2.3.15)
(+)-Linalool <=> Myrcene + H2O (R09702, EC 4.2.1.127)
Myrcene + [Reduced NADPH---hemoprotein reductase] + Oxygen <=> (R)-Ipsdienol + [Oxidized NADPH---hemoprotein reductase] + H2O (R11055, EC 1.14.14.31)

## Pathways
Monoterpenoid biosynthesis (map00902)
Biosynthesis of terpenoids and steroids (map01062)
Biosynthesis of secondary metabolites (map01110)

## Classification
Lipids > PR  Prenol lipids > PR01 Isoprenoids > PR0102 C10 isoprenoids (monoterpenes) > PR010201 Acyclic monoterpenoids
Phytochemical compounds > Terpenoids > Monoterpenoids (C10) > Linear monoterpenes
Secondary metabolites in pathway maps [br08011.html] > Biosynthetic pathways and modules of secondary metabolites

## Cross-references
CAS: 123-35-3
PubChem: 8340
ChEBI: 17221
LIPIDMAPS: LMPR0102010005
KNApSAcK: C00000853
NIKKAJI: J2.010I
